FANCD2 (FA complementation group D2)
Homo sapiens, PhosphoSitePlus regulatory sites

Protein type: DNA repair, damage
UniProt: Q9BXW9

Modified sites with a known effect (20):
- S64 phosphorylation: IILKTGEsQNQLAVD | function: activity, induced; molecular association, regulation; ubiquitination; intracellular localization | process: signaling pathway regulation | other binding: DNA (induced) | note: regulates the FA pathway | PMID 37392383
- S178 phosphorylation: NIPRLIVsQLKWLDR | domain FancD2 | function: activity, induced; molecular association, regulation; ubiquitination; intracellular localization | process: signaling pathway regulation | other binding: DNA (induced) | note: regulates the FA pathway | PMID 37392383
- S222 phosphorylation: LPEILGDsQHADVGK | domain FancD2 | process: cell cycle regulation | note: Phosphorylation of FANCD2 on S222 is required for the IR-inducible S phase checkpoint but not the G1/S or G2/M checkpoints | PMID 12086603
- S319 phosphorylation: LPSRLQAsQVKLKSK | domain FancD2 | function: activity, induced; molecular association, regulation; ubiquitination; intracellular localization | process: signaling pathway regulation | other binding: DNA (induced) | note: regulates the FA pathway | PMID 37392383
- S331 phosphorylation: KSKGRASsSGNQESS | domain FancD2 | function: molecular association, regulation; ubiquitination | protein binding: BRCA2 (induced) | note: confers resistance to mitomycin C | PMID 19861535
- K561 ubiquitylation: DMHLVIRkQLSSTVF | domain FancD2 | function: protein stabilization; molecular association, regulation; ubiquitination; intracellular localization | process: cell cycle regulation; DNA repair, induced; transcription, induced; transcription, inhibited; signaling pathway regulation | protein binding: FOXO3A (induced); FANCI (induced); BRCA1 (induced); RAD51 (induced) | other binding: DNA (induced) | PMID 11239454; 12239151; 12239156; 15454491; 17304220; 20040763; 21355096; 22408259; 22855611; 23965832; 27264184; 27486975
- S592 phosphorylation: MAADRSEsPSLTQER | domain FancD2 | function: ubiquitination | process: cell cycle regulation; chromatin organization, altered; cell growth, induced | note: induces monoubiquitination | PMID 34096775
- T596 phosphorylation: RSESPSLtQERANLS | domain FancD2 | function: activity, induced; molecular association, regulation; ubiquitination; intracellular localization | process: signaling pathway regulation | other binding: DNA (induced) | note: regulates the FA pathway | PMID 37392383
- T608 phosphorylation: NLSDEQCtQVTSLLQ | domain FancD2 | function: activity, induced; molecular association, regulation; ubiquitination; intracellular localization | process: signaling pathway regulation | other binding: DNA (induced) | note: regulates the FA pathway | PMID 37392383
- T691 phosphorylation: YGLEEYDtQDGIAIN | domain FancD2 | function: activity, induced | process: cell cycle regulation | note: promotes monoubiquitination of FANCD2 | PMID 16943440
- S705 phosphorylation: NLLPLLFsQDFAKDG | function: activity, induced; molecular association, regulation; ubiquitination; intracellular localization | process: signaling pathway regulation | other binding: DNA (induced) | note: regulates the FA pathway | PMID 37392383
- S717 phosphorylation: KDGGPVTsQESGQKL | domain FancD2 | function: activity, induced | process: cell cycle regulation | note: promotes monoubiquitination of FANCD2 | PMID 16943440
- S882 phosphorylation: DGSKTSSsDTLSEEK | domain FancD2 | function: molecular association, regulation; ubiquitination; intracellular localization; activity, inhibited | process: cell cycle regulation; DNA repair, inhibited; signaling pathway regulation | other binding: DNA (disrupted) | note: inhibits Fanconi anemia pathway leading to inhibition of DNA repair; 882-898 cluster | PMID 31167143
- T884 phosphorylation: SKTSSSDtLSEEKNS | domain FancD2 | function: molecular association, regulation; ubiquitination; intracellular localization; activity, inhibited | process: cell cycle regulation; DNA repair, inhibited; signaling pathway regulation | other binding: DNA (disrupted) | note: inhibits Fanconi anemia pathway leading to inhibition of DNA repair; 882-898 cluster | PMID 31167143
- S886 phosphorylation: TSSSDTLsEEKNSEC | domain FancD2 | function: molecular association, regulation; ubiquitination; intracellular localization; activity, inhibited | process: cell cycle regulation; DNA repair, inhibited; signaling pathway regulation | other binding: DNA (disrupted) | note: inhibits Fanconi anemia pathway leading to inhibition of DNA repair; 882-898 cluster | PMID 31167143
- S891 phosphorylation: TLSEEKNsECDPTPS | domain FancD2 | function: molecular association, regulation; ubiquitination; intracellular localization; activity, inhibited | process: cell cycle regulation; DNA repair, inhibited; signaling pathway regulation | other binding: DNA (disrupted) | note: inhibits Fanconi anemia pathway leading to inhibition of DNA repair; 882-898 cluster | PMID 31167143
- T896 phosphorylation: KNSECDPtPSHRGQL | domain FancD2 | function: molecular association, regulation; ubiquitination; intracellular localization; activity, inhibited | process: cell cycle regulation; DNA repair, inhibited; signaling pathway regulation | other binding: DNA (disrupted) | note: inhibits Fanconi anemia pathway leading to inhibition of DNA repair; 882-898 cluster | PMID 31167143
- S898 phosphorylation: SECDPTPsHRGQLNK | domain FancD2 | function: molecular association, regulation; ubiquitination; intracellular localization; activity, inhibited | process: cell cycle regulation; DNA repair, inhibited; signaling pathway regulation | other binding: DNA (disrupted) | note: inhibits Fanconi anemia pathway leading to inhibition of DNA repair; 882-898 cluster | PMID 31167143
- S1257 phosphorylation: EPGTAADsQQIHEEK | domain FancD2 | function: activity, induced; molecular association, regulation; ubiquitination; intracellular localization | process: signaling pathway regulation | other binding: DNA (induced) | note: regulates the FA pathway | PMID 37392383
- S1401 phosphorylation: LQGEEIKsQNSQEST | domain FancD2 | function: activity, induced; molecular association, regulation; ubiquitination; intracellular localization | process: signaling pathway regulation | other binding: DNA (induced) | note: regulates the FA pathway | PMID 37392383
